USP18: pathway-derived functional interactions
Reactome functional interaction network. Organism: Homo sapiens.

USP18 acts on [catalysis] BECN1, EIF2AK2, IFIT1, ISG15, JAK1, MAPK3, PLCG1, STAT1, UBE2E1.
USP18 inhibits (-) [inhibition, same complex] MAP3K7, TAB1.
USP18 inhibits (-) [inhibition] ALPK1, IRAK1, IRAK2, RPS27A, TAB2, TAB3, TIFA, TRAF6, UBA52, UBB, UBC, UBE2N, UBE2V1.
USP18 is acted on by [expression control] STAT2.
USP18 is functionally linked, without direction, to [same complex, same reaction, shared input] CHUK, IKBKB, IKBKG.
USP18 is functionally linked, without direction, to [same complex, shared input] IFNAR2.